Pathway figure: (1R, 2S) B13’s possible metabolic pathway in MCF7 cells
Paper: Synthesis of erythro- B13 enantiomers and stereospecific action of full set of B13-isomers in MCF7 breast carcinoma cells: cellular metabolism and effects on sphingolipids. Aiping Bai, et al. Bioorg Med Chem. ;32:116011-116011. PMC8190827, F8
